MNXR99436: fatty acid synthase - di-methyl-behenic acid

Reaction: (S)-methylmalonyl-CoA + 2 NADPH + Methyl arachidic acid = CO2 + 2 NADP(+) + Di-methyl behenic acid + CoA + H2O
Not balanced or not checked.

The same reaction in each source database:
- BiGG FASm2202: CO2 CO2 + Coenzyme A + H2O H2O + 2 Nicotinamide adenine dinucleotide phosphate + Di-methyl behenic acid = 3 H+ + (S)-Methylmalonyl-CoA + 2 Nicotinamide adenine dinucleotide phosphate - reduced + Methyl arachidic acid
- ModelSEED rxn10722 (fatty acid synthase - di-methyl-behenic acid; FASm2202): 2 NADPH + 3 H+ + D-methylmalonyl-CoA + methyl arachidic acid = H2O + 2 NADP + CoA + CO2 + di-methyl behenic acid
